# NR5A2
Type: protein
Organism: Homo sapiens
Identifier: O00482
Protein name: Nuclear receptor subfamily 5 group A member 2

Curated causal relations that act on it:
PKA (protein family: PRKACA, PRKACG, PRKACB) up-regulates the activity of NR5A2 by phosphorylation at Ser510 (LPEIRAIsMQAEEYL).
  Evidence (PMID 16109788; Homo sapiens, MCF-7 cell): PKA-mediated phosphorylation increases the interaction between GATA3 and LRH-1 and the requirement for PKA in aromatase PII promoter stimulation involves at least three specific amino acid residues: GATA3 Ser308, GATA4 Ser261, and LRH-1 Ser469.

NR0B2 (Nuclear receptor subfamily 0 group B member 2) down-regulates NR5A2 by binding.
  Evidence (PMID 15723037; Homo sapiens): Modulation of human nuclear receptor lrh-1 activity by phospholipids and shpthe human nuclear receptor liver receptor homolog 1 (hlrh-1) plays an important role in the development of breast carcinomas. This orphan receptor is efficiently downregulated by the unusual co-repressor shp
  Evidence (PMID 12198243; Homo sapiens): Here we show that shp can interact with the liver x receptors lxralpha (nr1h3) and lxrbeta (nr1h2), as demonstrated by glutathione-s-transferase pull-down assays, mammalian two-hybrid, and coimmunoprecipitation experiments. In transfection assays, shp inhibits the expression of an artificial reporter driven by an lxr-response element and represses the transcriptional activation by lxr of the human atp-binding cassette transporter 1 (abca1) promoter